# C1b-C1x:O1a+*-*+S2x:C1b-C1x; S2a-S2x:*-C1x:C1b+C1b-C1b+C1x
KEGG reaction class RC01772 (atom-type changes at the reaction centre, the different atoms and the matched atoms)

## Substrate-product pairs
- Glutathione episulfonium ion / S-(2-Hydroxyethyl)glutathione

## Reactions
- Glutathione episulfonium ion + H2O <=> S-(2-Hydroxyethyl)glutathione (R07117)
